Organism: Ehrlichia canis (strain Jake)

Sub-pathway: (S)-dihydroorotate from bicarbonate
Step 2 of 3: Aspartate carbamoyltransferase catalytic subunit, gene pyrB (Ecaj_0418), UniProt Q3YS44, EC 2.1.3.2
  carbamoyl phosphate + L-aspartate = N-carbamoyl-L-aspartate + phosphate + H(+) [RHEA:20013]
  Evidence for the pathway: by sequence model
Step 3 of 3: Dihydroorotase, gene pyrC (Ecaj_0639), UniProt Q3YRI2, EC 3.5.2.3
  (S)-dihydroorotate + H2O = N-carbamoyl-L-aspartate + H(+) [RHEA:24296]
  Cofactors: Zn(2+)
  Evidence for the pathway: by sequence model

Sub-pathway: UMP from orotate
Step 2 of 2: Orotidine 5'-phosphate decarboxylase, gene pyrF (Ecaj_0284), UniProt Q3YSH4, EC 4.1.1.23
  orotidine 5'-phosphate + H(+) = UMP + CO2 [RHEA:11596]
  Evidence for the pathway: by sequence model

Pathway: UMP biosynthesis via de novo pathway (pyrimidine metabolism) in Ehrlichia canis (strain Jake).
